Pathway figure: Association between IDH1/2 mutation and NAD Production in Cancer
Paper: NAD- and NADPH-Contributing Enzymes as Therapeutic Targets in Cancer: An Overview. Alvinsyah Adhityo Pramono, et al. Biomolecules. 2020 Mar;10(3):358. PMC7175141, F1
Automatic matches of the figure's words to Homo sapiens gene names (unchecked): NAPRT, NADK, DHFR, NAMPT

Caption: The association between IDH1/2 mutation and NAD Production in Cancer. Mutant IDH1/2 converts α-ketoglutarate (α-KG) into D-2 hydroxyglutarate (D-2HG), an oncometabolite that causes hypermethylation at CpG islands of NAPRT promoter region, results in nicotinic acid pathway inhibition. Cancer cells maintain the adequate level of NAD pool through NAD salvage pathway and NADPH generation. NADPH is used as a substrate to generate D-2HG to promote oncogenesis. One of the possible mechanisms for cancer cell survival is achieved through catalytic activity of dihydrofolate reductase (DHFR) that maintains folate pool and induces DNA synthesis. TCA: tricarboxylic acid; NAPRT: nicotinate phosphoribosyltransferase; NAMN: nicotinic acid mononucleotide; NAAD: nicotinic acid adenine dinucleotide; NADS: NAD synthase; QAPRT: quinolinate phosphoribosyltransferase; NMN: nicotinamide mononucleotide; NAR: nicotinic acid riboside; NR: nicotinamide riboside; NRK1/2: nicotinamide riboside kinase 1/2; H2F: dihydrofolate; H4F: tetrahydrofolate.
